MNXR195421: acetate--CoA ligase

Reaction: 3-methylbutanoate (MNXM1137662) + ATP (MNXM3) + CoA (MNXM727276) = diphosphate (MNXM11) + 3-methylbutanoyl-CoA (MNXM1363975) + AMP (MNXM728294)
Mass and charge balanced.
Compounds:
- 3-methylbutanoate (MNXM1137662; chebi:48942), C5H9O2, charge -1, SMILES CC(C)CC(=O)[O-]
- ATP (MNXM3; chebi:30616), C10H12N5O13P3, charge -4, SMILES NC1=NC=NC2=C1N=CN2[C@@H]1O[C@H](COP(=O)([O-])OP(=O)([O-])OP(=O)([O-])[O-])[C@@H](O)[C@H]1O
- CoA (MNXM727276; chebi:57287), C21H32N7O16P3S, charge -4, SMILES CC(C)(COP(=O)([O-])OP(=O)([O-])OC[C@H]1O[C@@H](N2C=NC3=C2N=CN=C3N)[C@H](O)[C@@H]1OP(=O)([O-])[O-])[C@@H](O)C(=O)NCCC(=O)NCCS
- diphosphate (MNXM11; chebi:33019), HO7P2, charge -3, SMILES [H]OP(=O)([O-])OP(=O)([O-])[O-]
- 3-methylbutanoyl-CoA (MNXM1363975; chebi:57345), C26H40N7O17P3S, charge -4, SMILES CC(C)CC(=O)SCCNC(=O)CCNC(=O)[C@H](O)C(C)(C)COP(=O)([O-])OP(=O)([O-])OC[C@H]1O[C@@H](N2C=NC3=C2N=CN=C3N)[C@H](O)[C@@H]1OP(=O)([O-])[O-]
- AMP (MNXM728294; chebi:456215), C10H12N5O7P, charge -2, SMILES NC1=NC=NC2=C1N=CN2[C@@H]1O[C@H](COP(=O)([O-])[O-])[C@@H](O)[C@H]1O
EC numbers: 6.2.1.1 (acetate--CoA ligase)

The same reaction in each source database:
- MetaCyc RXN-18446: ATP + 3-methylbutanoate + coenzyme A => diphosphate + AMP + 3-methylbutanoyl-CoA
- Rhea 46184: 3-methylbutanoate + ATP + CoA = 3-methylbutanoyl-CoA + AMP + diphosphate
- ModelSEED rxn41914: ATP + CoA + Isovaleric acid = PPi + AMP + H+ + Isovaleryl-CoA
- VMH FACOALiv: ATP + Coenzyme A + Isovalerate, 3-Methylbutanoate => Diphosphate + Isovaleryl-CoA + AMP
